Candidate Homo sapiens genes, from OCR of the figure and alias matching: MTOR, FAS, FADD, BID, BAX

Caption: A schematic representation of DET- and IDET-induced apoptosis in different cancer cell lines. DET and IDET trigger the activation of extrinsic apoptosis by activating caspase-8 which in turn either initiates the type 1 extrinsic apoptotic pathway by activating downstream effector caspase-3 or the type 2 extrinsic apoptotic pathway by truncation of Bid. DET and IDET induce intrinsic apoptosis by dissipating mitochondrial membrane potential and modulating the expression of Bcl-2 family proteins which results in the activation of caspase-3. Subsequently, activated caspase-3 leads to apoptosis by substrate cleavage. DET activates c-Jun N-terminal kinase (JNK) and p38 and inhibits the activation of Phosphatidylinositol-3-Kinase (PI3K)/AKT/ mammalian target of rapamycin (mTOR). DET inhibits the activation of extracellular signal-regulated kinase (ERK)-mitogen-activated protein kinase (MAPK) and activates caspase-9 and induces apoptosis; ├ Inhibition, ↑ Up-regulation, ↓ Down-regulation.
Paper: Deoxyelephantopin and Isodeoxyelephantopin as Potential Anticancer Agents with Effects on Multiple Signaling Pathways. Tahir Mehmood, et al. Molecules. 2017 Jun;22(6):1013. PMC6152668, Figure 3
Pathway figure: DET- and IDET-induced apoptosis in different cancer cell lines
